Pathway figure: Ingenuity Pathway Analysis (IPA) of network of eight DE genes
Paper: Gene expression profiling of fibroblasts in a family with LMNA-related cardiomyopathy reveals molecular pathways implicated in disease pathogenesis. Halida P. Widyastuti, et al. BMC Med Genet. 2020;21:152. PMC7374820, F5
Automatic matches of the figure's words to Homo sapiens gene names (unchecked): STC1, WNT9A, DYRK2, LRRC15, PRKAG2, FAT1, CP, KRT18, UGDH, VRK2, MMP3, TAF4, TINAGL1, TSPYL2, ACOT11, BRD8, PIGF, GAK, PPIC, NPEPPS, MOS, APH1B, CTPS1, DUT, PMM1, FOXC2

Caption: Ingenuity Pathway Analysis (IPA) of network of eight DE genes. The eight genes that were found by the intersection shown in Fig. were input into IPA to generate a network diagram with the most plausible connections to each other, and to additional genes in the IPA Knowledge Base. The eight genes of interest are highlighted in orange. A maximum of thirty-five genes are shown in the network for readability. The ERK/MAPK pathways genes found in this network are highlighted in cyan
